MAP1S (Homo sapiens): relations recorded in Comparative Toxicogenomics Database
This database curates links between chemicals and genes. Its gene-to-gene pairs are inferred by rule, often only because both genes are linked to the same chemical, so the cited papers may not show a direct effect.

MAP1S has its state changed by OGA.
MAP1S is affected by 2,2',4,4'-Tetrabromodiphenyl ether [PMID 31675489]; 2,4-dibromophenyl 2,4,6-tribromophenyl ether [PMID 31675489]; 2-methylcholine [PMID 21179406]; 4,4'-sulfonyldiphenol [PMID 34186270]; CGP 52608 [PMID 28238834]; FR900359 [PMID 37730182]; N(alpha)-methyl-L-tryptophan [PMID 31054353]; all-trans-retinoic acid [PMID 33167477]; aristolochic acid A [PMID 33212167]; benzatropine [PMID 34122009]; benzene [PMID 19162166]; benzo[a]pyrene [PMID 27901495]; bisphenol A [PMID 31675489, 34186270]; bisphenol F [PMID 34186270]; cadmium atom [PMID 35301059]; caffeine [PMID 35688186]; cisplatin [PMID 27594783]; clozapine [PMID 34122009]; coumarin [PMID 35688186]; cyclosporin A [PMID 25562108]; enzyme inhibitor [PMID 23301498]; ivermectin [PMID 32959892]; methylarsonous acid [PMID 23487506]; ozone [PMID 35430440]; paracetamol [PMID 22230336, 29067470].
MAP1S is affected by perfluorooctanoic acid [PMID 26879310]; ribonucleotide; sodium arsenite [PMID 33939924, 34032870]; temozolomide [PMID 31758290]; urethane [PMID 28818685]; valproic acid [PMID 29154799].
MAP1S is in a complex with CAPRIN1; RORA.